# Aspartate
KEGG compound C16433
Also called: Aspartic acid

[Properties]
- Formula: C4H7NO4
- Exact mass: 133.0375
- Mol weight: 133.10

[Cross-references]
- CAS: 617-45-8
- PubChem: 47205730
- ChEBI: 22660
- J-GLOBAL: J44.432D
